Reaction: 2-oxoglutarate + (2S)-2,4-diaminopentanedioate = (2S)-2-amino-4-oxopentanedioate + L-glutamate
Mass and charge balanced.
Compounds:
- 2-oxoglutarate (MNXM1368744; chebi:16810), C5H4O5, charge -2, SMILES O=C([O-])CCC(=O)C(=O)[O-]
- (2S)-2,4-diaminopentanedioate (MNXM165277; metacycM:CPD-18972), C5H10N2O4, charge 0, SMILES [NH3+]C(C[C@H]([NH3+])C(=O)[O-])C(=O)[O-]
- (2S)-2-amino-4-oxopentanedioate (MNXM166310; metacycM:CPD-18973), C5H6NO5, charge -1, SMILES [NH3+][C@@H](CC(=O)C(=O)[O-])C(=O)[O-]
- L-glutamate (MNXM741173; chebi:29985), C5H8NO4, charge -1, SMILES [NH3+][C@@H](CCC(=O)[O-])C(=O)[O-]

The same reaction in each source database:
- MetaCyc: (2S)-2,4-diaminopentanedioate + 2-oxoglutarate <=> (2S)-2-amino-4-oxopentanedioate + L-glutamate
- ModelSEED: 2-Oxoglutarate + (2S)-2,4-diaminopentanedioate = L-Glutamate + 4-amino-2-oxo-pentanedioate

Names: ornithine aminotransferase
EC numbers: 2.6.1.13 (ornithine aminotransferase); 2.6.1.8 (Deleted entry)
Source identifiers: MetaCyc RXN-17554, ModelSEED rxn41303
MetaNetX MNXR120997
